RAP1GDS1: innate immunity interactions
Curated in InnateDB. Organism: Homo sapiens.

HRAS physically interacts with RAP1GDS1 (physical interaction). gst pull down, PMID 11948427; anti tag coimmunoprecipitation, kidney cell line, PMID 11948427; two hybrid, PMID 11948427; pull down, PMID 11948427
KRAS physically interacts with RAP1GDS1 (physical interaction). two hybrid, PMID 11948427
RAC1 physically interacts with RAP1GDS1 (physical interaction). two hybrid, PMID 11948427; two hybrid, PMID 20936779
RAP1A physically interacts with RAP1GDS1 (physical interaction). two hybrid, PMID 11948427
RHOA physically interacts with RAP1GDS1 (physical interaction). two hybrid, PMID 11948427; pull down, PMID 11948427